RHEA:46196: pregnenolone + reduced [NADPH--hemoprotein reductase] + O2 = 7alpha-hydroxypregnenolone + oxidized [NADPH--hemoprotein reductase] + H2O + H(+)

Left side:
- pregnenolone: CHEBI:16581; formula C21H32O2, charge 0; SMILES CC(=O)[C@H]1CC[C@H]2[C@@H]3CC=C4C[C@@H](O)CC[C@]4(C)[C@H]3CC[C@]12C
- reduced [NADPH--hemoprotein reductase]: GENERIC:11964; reactive part FMNH2 (CHEBI:57618)
- O2 [dioxygen]: CHEBI:15379; formula O2, charge 0; SMILES O=O
Right side:
- 7alpha-hydroxypregnenolone [7α-hydroxypregnenolone]: CHEBI:81467; formula C21H32O3, charge 0; SMILES CC(=O)[C@H]1CC[C@H]2[C@@H]3[C@H](O)C=C4C[C@@H](O)CC[C@]4(C)[C@H]3CC[C@]12C
- oxidized [NADPH--hemoprotein reductase]: GENERIC:11965; reactive part FMN (CHEBI:58210)
- H2O [water]: CHEBI:15377; formula H2O, charge 0; SMILES O
- H(+) [hydron]: CHEBI:15378; formula H, charge 1; SMILES [H+]
Reaction SMILES (left to right): [H][C@@]12C/C=C3/C[C@@H](O)CC[C@]3(C)[C@@]1([H])CC[C@]1(C)[C@@H](C(C)=O)CC[C@@]21[H].CC1=C(C)C=C2C(=C1)NC1=C(NC(=O)NC1=O)N2C[C@H](O)[C@H](O)[C@H](O)COP(=O)([O-])[O-].O=O>>[H][C@]12CC[C@]3(C)[C@@H](C(C)=O)CC[C@@]3([H])[C@]1([H])[C@H](O)/C=C1/C[C@@H](O)CC[C@@]12C.CC1=C(C)C=C2C(=C1)/N=C1/C(=O)[N-]C(=O)N=C1N2C[C@H](O)[C@H](O)[C@H](O)COP(=O)([O-])[O-].[H]O[H].[H+]
Status: approved, chemically balanced.

Enzymes curated in Swiss-Prot (2 proteins, 2 organisms):
- Homo sapiens (Human): CYP7B1, Cytochrome P450 7B1 (O75881; physiological direction left-to-right; experimental; PMID:24491228)
- Mus musculus (Mouse): Cyp7b1, Cytochrome P450 7B1 (Q60991; physiological direction left-to-right; experimental; PMID:9144166)

Literature: PMID:24491228, PMID:9144166
